MNXR179802: R__S__Methylmalonate_semialdehyde_oxygen_oxidoreductase

Reaction: (S)-2-methyl-3-oxopropanoate + O2 + H2O = methylmalonate + 2 H2O2
Not balanced or not checked.

The same reaction in each source database:
- ModelSEED rxn31442 (R__S__Methylmalonate_semialdehyde_oxygen_oxidoreductase; R_R03871_c; R_S__Methylmalonate_semialdehyde_oxygen_oxidoreductase): 2 H2O2 + Methylmalonate = H2O + O2 + H+ + (S)-Methylmalonate semialdehyde
